HNF4G: innate immunity interactions
Curated in InnateDB. Organism: Homo sapiens.

- NME2 physically associates with HNF4G promoter (physical association; HNF4G DNA). chromatin immunoprecipitation assay, epithelial cell of lung, lung adenocarcinoma cell line, PMID 25249619